BEND7: innate immunity interactions
Curated in InnateDB. Organism: Homo sapiens.

BYSL interacts with BEND7 (physical association). two hybrid, PMID 25416956
ZNF219 interacts with BEND7 (physical association). anti tag coimmunoprecipitation, epithelial cell, embryonic kidney cell line, PMID 26186194